spoIIR
Bacillus subtilis 168, DBTBS 4.1

Genes
Genes Synonyms Direction Genome position Function COG ID
spoIIR csfX - 3794676..3795350

 

Operon evidence: ND
Reference:

Promoters

Binding factor Regulation Location Absolute position Binding seq.(cis-element) Experimental evidence
RsfA Negative ND ND ND Juan Wu L, et al. (2000): RG DB
SigF Promoter -39:+2 3795382..3795422 CACGTTTATCCCAGGCTCTCCTTGTCCATAATAGGGCTAGA Karow ML, et al. (1995): RG

Terminator

No Data
